Aflatoxin biosynthesis in Corynebacterium tuberculostearicum
Subsystem of Corynebacterium tuberculostearicum strain DSM 44922 (BioModels MODEL2407310001), a genome-scale metabolic model of Corynebacterium tuberculostearicum. It holds 1 reaction and 1 gene.
The model assigns no subsystems; reactions are grouped by the KEGG pathway of their KEGG reaction, so a group may be only a fragment of its pathway.

1. Acetyl-CoA carboxylase, EC 6.4.1.2
   Acetyl-CoA + ATP + Bicarbonate -> ADP + Malonyl CoA + Phosphate  (cytosol)
   Genes: rsmD [WP_005327804_1]
   Rhea 11308, 11309; KEGG R00742; MetaNetX MNXR95219